Pathway figure: The role of ITSN1 in Reelin signaling in the forebrain
Paper: Intersectin 1 is a component of the Reelin pathway to regulate neuronal migration and synaptic plasticity in the hippocampus. Burkhard Jakob, et al. Proc Natl Acad Sci U S A. 2017 May 23;114(21):5533-5538. PMC5448185, SF1
Possible Homo sapiens genes, matched automatically to the figure's text: VLDLR, DAB1, C2, ITSN1, APOE

Caption: The role of ITSN1 in Reelin signaling in the forebrain. (A) Domain architecture of ITSN1 and interaction sites for Dab1 and VLDLR. (B) ITSN1 facilitates Dab1 phosphorylation downstream of the VLDL receptor, presumably by scaffolding the VLDLR/Dab1 complex. Details are provided in . ApoE, apolipoprotein E; CC, coiled coil domain; DH, Dbl homology domain; EH1, eps15 homology domain; ITSN1-L, ITSN1 long-splice isoform; LTP, long-term potentiation; p, phosphate group; PH, pleckstrin homology domain; SFK, src family kinases; SH3, src homology domain.
